MNXR168467: reaction in the MetaNetX namespace

Reaction: a 3-acyl-sn-glycerol + a fatty acid = a 2,3-diacyl-sn-glycerol + H2O
Not balanced or not checked.

The same reaction in each source database:
- Rhea 44176: a 2,3-diacyl-sn-glycerol + H2O = a 3-acyl-sn-glycerol + a fatty acid + H(+)
